Increased, PPAR-alpha activation leads to Increased, cholestasis
Key event relationship 1096, AOP-Wiki
Upstream event: Increased, PPAR-alpha activation
Downstream event: Increased, cholestasis

Part of:
- PPARalpha activation leading to pancreatic acinar tumors in the rat and mouse (AOP 166)